Pathway figure: Schematic comparison of relative gene expression (to that in pale yellow callus) and carotenoid contents in dark orange (d-o) callus and roots
Paper: Unique chromoplast organisation and carotenoid gene expression in carotenoid-rich carrot callus. Tomasz Oleszkiewicz, et al. Planta. 2018;248(6):1455-1471. PMC6244651, F6

Caption: Schematic comparison of relative gene expression (to that in pale yellow callus) and carotenoid contents in dark orange (d-o) callus and roots. A simplified biosynthesis pathway of carotenoids and their precursors are shown with genes analyzed in this paper and listed in Suppl. Table S1. Carotenoid and α-tocopherol contents in d-o callus and roots are represented by dark orange and orange bars, respectively. The bar height is proportional to the relative content of a given compound in both tissues. Numbers show the compound content ratios relative to the contents in p-y callus. Gene expression levels, relative to the expression in pale yellow (p-y) callus, are represented by arrows with numbers indicating fold difference and arrow widths proportional to expression levels, or by a horizontal line if there is no significant change in expression level in comparison to p-y callus. Relative expression of the candidate regulatory Y gene is shown in the box with a dashed border. n.d. transcripts not detected. Exact expression values are given in Suppl. Table S2
